MNXR172896: DNA topoisomerase (ATP-hydrolyzing)

Reaction: relaxed linear DNA + ADP + phosphate = positively supercoiled linear DNA + ATP
Not balanced or not checked.
Compounds:
- relaxed linear DNA (MNXM1100223; sabiorkM:31166)
- ADP (MNXM40333; chebi:456216), C10H12N5O10P2, charge -3, SMILES NC1=NC=NC2=C1N=CN2[C@@H]1O[C@H](COP(=O)([O-])OP(=O)([O-])[O-])[C@@H](O)[C@H]1O
- phosphate (MNXM9; chebi:43474), HO4P, charge -2, SMILES [H]OP(=O)([O-])[O-]
- positively supercoiled linear DNA (MNXM1100224; sabiorkM:31167)
- ATP (MNXM3; chebi:30616), C10H12N5O13P3, charge -4, SMILES NC1=NC=NC2=C1N=CN2[C@@H]1O[C@H](COP(=O)([O-])OP(=O)([O-])OP(=O)([O-])[O-])[C@@H](O)[C@H]1O
EC numbers: 5.6.2.2 (DNA topoisomerase (ATP-hydrolyzing))

The same reaction in each source database:
- SABIO-RK 15122: ATP + positively supercoiled linear DNA = ADP + Phosphate + relaxed linear DNA
